MNXR105510: Amino Acid-Polyamine-Organocation (APC)

Reaction: L-leucine (MNXM1106761) [side 1] + glycine (MNXM29) [side 2] = L-leucine (MNXM1106761) [side 2] + glycine (MNXM29) [side 1]
Mass and charge balanced. Transport between compartments.
Compounds:
- L-leucine (MNXM1106761; chebi:57427), C6H13NO2, charge 0, SMILES CC(C)C[C@H]([NH3+])C(=O)[O-]
- glycine (MNXM29; chebi:57305), C2H5NO2, charge 0, SMILES [NH3+]CC(=O)[O-]
EC numbers: 2.A.3.8.1

The same reaction in each source database:
- BiGG r1551 (Amino Acid-Polyamine-Organocation (APC)): Glycine [cytosol] + L-Leucine [extracellular] = L-Leucine [cytosol] + Glycine [extracellular]
- VMH r1551: Glycine [extracellular] + L-leucine [cytosol] => Glycine [cytosol] + L-leucine [extracellular]
